Biglycan in the Skeleton
Biglycan in the Skeleton. Vardit Kram, et al. J Histochem Cytochem. 2020 Nov;68(11):747-762. PMC7649967, F2

Bone marrow stromal cells express and secrete Biglycan, which directly binds many growth factors, morphogens, cell surface receptors and other ECM structural and adhesive molecules. When Bgn (or any other SLRP) is missing, these cytokines are not being sequestered in the cellular microenvironment, thus modifying the closely regulated signal transduction of both osteoblasts and osteoclasts. Here, we focus on the effect of TNFα overactivation. TNFα binds to its receptor on the membrane of both BMSCs (A) or hematopoietic/preosteoclastic cells (B). A. In pre-osteoblasts, TNFα activates Smurf1/2, inhibiting SMAD1/5/8 phosphorylation, which leads to the inhibition of osteogenic gene expression regulated by the osteoblastogenesis transcription factor, RUNX2. TNF-α also induces the expression of Dickkopf-1 (DKK-1), an inhibitor of Wnt signaling, leading to a decrease in bone formation. Furthermore, Canonical wnt signaling promotes OPG expression, thus the inhibition of this pathway leads to decreased OPG levels. TNF-α activation directly increases the expression M-CSF and RANKL by BMSCs. B. in pre-osteoclasts, TNF-α signaling leads to phosphorylation of the IKK complex with subsequent phosphorylation and proteolytic breakdown of IκB, an inhibitor of the NFκB. The activated NFκB, together with C-fos, c-jun, increase the experssion and activity of NFATc1, the master transcription factor in osteoclast differentiation, which then translocates into the nucleus, increasing the expression of osteoclast target genes such as TRAP, calcitonin receptor, cathepsin K and OSCAR. TNF-α signaling also enhances preosteoclast expression of RANK and c-fms, the M-CSF receptor. The combined effect is a decrease in bone formation signals with an increase in osteoclast differentiation, activity and survival, resulting in a low bone mass phenotype. Abbreviations: BGN, Biglycan; BMSC, bone marrow stromal cells; BSP, bone sialoprotein; ECM, extracellular matrix; OPN, osteopontin; SLRP, small leucine rich proteoglycan; TRAP, tartrate-resistant acid phosphatase.

Possible Homo sapiens genes, matched automatically to the figure's text: SOST, LRP2, LRP5, SMURF2, SMURF1, SMAD1, RUNX2, DKK1, LRP6, BMP2, BGN, NFATC1, OSCAR, 100187907, CALCR
